Pathway figure: Reprograming of Gene Expression of Key Inflammatory Signaling Pathways in Human Peripheral Blood Mononuclear Cells by Soybean Lectin and Resveratrol
Paper: Reprograming of Gene Expression of Key Inflammatory Signaling Pathways in Human Peripheral Blood Mononuclear Cells by Soybean Lectin and Resveratrol. Nilofer Qureshi, et al. Int J Mol Sci. 2022 Nov;23(21):12946. PMC9659230, F5a
Text mining of the figure suggests these Homo sapiens genes: IFNK, IFNW1, IFNA1, IFNA2, IFNA4, IFNA5, IFNA6, IFNA7, IFNA8, IFNA10, IFNA13, IFNA14, IFNA16, IFNA17, IFNA21, IFNB1, BAX, BAK1, BCL2, NFKB1, RELA, RELB, REL, NFKB2, APP, SUCLA2, IFNG, SOAT1, STAT1, STAT2, STAT3, STAT4, STAT6, STAT5A, STAT5B, SLC25A3, REG1A, PTPRU, SOCS1, GAST, GALNS, PAGR1, JAK1, JAK2, JAK3, TYK2, SPINK1, IRF1, IFIT3, IRF9, IFI6, ISG15, CISH, ASS1, MED14, TRIM63, GNA12, GNA13

Caption: (A–D) The Interferon signaling pathway in human PBMCs. The interferon signaling pathway plays a critical role in the amplification of the immune response. The STAT1 and STAT2 transcription factors play a major role in the transcription of interferon activated genes. (A). RES, (B). LEC10, (C). LPS, and (D). LPS + RES. LPS and LEC activates gene expression of STAT1/STAT2, while RES downregulates it. Green, red, and grey colors denote inhibition, activation, and no change in gene expression, respectively.
